ALK-Negative Anaplastic Large Cell Lymphoma: Current Concepts and Molecular Pathogenesis of a Heterogeneous Group of Large T-Cell Lymphomas
ALK-Negative Anaplastic Large Cell Lymphoma: Current Concepts and Molecular Pathogenesis of a Heterogeneous Group of Large T-Cell Lymphomas. Sergio Pina-Oviedo, et al. Cancers (Basel). 2021 Sep;13(18):4667. PMC8472588, F9

Molecular pathogenesis of systemic ALK- ALCL. (A) Mutations (mut) of JAK1 and/or STAT3 as well as the co-mutation of JAK and STAT have been implicated in the pathogenesis of this lymphoma. These mutations result in the constitutive activation of STAT (phosphorylated STAT; pSTAT3) that translocates to the nucleus and induces multiple genes resulting in the expression/activation of the molecules listed and of a T-cell lymphoma (TCL) phenotype Additionally, chimeric fusion genes with concomitant transcriptional and kinase activity (ROS1, TYK2) are also capable of sustaining the ALCL phenotype via pSTAT3. The activation of the JAK/STAT pathway is only found in cases without the DUSP22 rearrangement. (B) ALK- ALCL with DUSP22-IRF4 rearrangement/t(6;7)(p25.3;q32.3) is associated with downregulation of DUSP22 (dual specificity phosphatase 22) and likely its decreased phosphatase activity that may result in tumor suppressor effects that are yet unknown. The DUSP22-IRF4 rearrangement has been associated with a decreased expression of cytotoxic molecules, marked DNA hypomethylation, and an enhanced immunogenicity via the overexpression of immunogenic cancer-testis antigen (CTA) genes, HLA class II and CD58, and the downregulation of PD-L1. These mechanisms may contribute to the favorable prognosis seen in this group of ALK- ALCLs. Most DUSP22-rearranged cases also harbor a recurrent mutation in musculin (MSCE116K) that induces the expression of the CD30–IRF4–MYC axis. In vitro studies have shown that DUSP22 has the capacity to suppress TCR-induced activation/signaling and JNK signaling that could also have an effect on the pathogenesis of this lymphoma. In both scenarios, the presence or acquisition of a TP53 mutation (*) confers a bad prognosis.

Automatic matches of the figure's words to Homo sapiens gene names (unchecked): DUSP22, JAK1, IRF4, MYC, TYK2, ROS1, STAT3, MSC, TP53, IL2RA, CD58
